Citric Acid Cycle in Shigella sonnei Ss046
Subsystem of iSSON_1240, a genome-scale metabolic model of Shigella sonnei Ss046. It holds 14 reactions and 21 genes.

1. Fumarate reductase, EC 1.3.99.1
   2-Demethylmenaquinol 8 + Fumarate => 2-Demethylmenaquinone 8 + Succinate  (cytosol)
   Genes: frdD and frdC and frdB and frdA

2. Succinyl-CoA synthetase (ADP-forming), EC 6.2.1.5
   ATP + Coenzyme A + Succinate <=> ADP + Phosphate + Succinyl-CoA  (cytosol)
   Genes: sucC and sucD

3. Fumarase, EC 4.2.1.2
   Fumarate + H2O <=> L-Malate  (cytosol)
   Genes: fumA or fumC

4. Malate dehydrogenase (menaquinone 8 as acceptor)
   L-Malate + Menaquinone 8 => Menaquinol 8 + Oxaloacetate  (cytosol)
   Genes: yojH

5. Fumarate reductase
   Fumarate + Menaquinol 8 => Menaquinone 8 + Succinate  (cytosol)
   Genes: frdD and frdC and frdB and frdA

6. Citrate synthase, EC 2.3.3.16, 2.3.3.1, 2.3.3.3
   Acetyl-CoA + H2O + Oxaloacetate => Citrate + Coenzyme A + H+  (cytosol)
   Genes: gltA

7. Aconitase (half-reaction A, Citrate hydro-lyase), EC 4.2.1.3
   Citrate <=> Cis-Aconitate + H2O  (cytosol)
   Genes: acnB or acnA

8. Aconitase (half-reaction B, Isocitrate hydro-lyase), EC 4.2.1.3
   Cis-Aconitate + H2O <=> Isocitrate  (cytosol)
   Genes: acnB or acnA

9. Isocitrate dehydrogenase (NADP), EC 1.1.1.42
   Isocitrate + Nicotinamide adenine dinucleotide phosphate <=> 2-Oxoglutarate + CO2 + Nicotinamide adenine dinucleotide phosphate - reduced  (cytosol)
   Genes: icdA

10. 2-Oxogluterate dehydrogenase, EC 1.2.1.52, 2.3.1.61, 1.8.1.4, 1.2.4.2
   2-Oxoglutarate + Coenzyme A + Nicotinamide adenine dinucleotide => CO2 + Nicotinamide adenine dinucleotide - reduced + Succinyl-CoA  (cytosol)
   Genes: lpdA and sucA and sucB

11. Citrate lyase, EC 4.1.3.6
   Citrate => Acetate + Oxaloacetate  (cytosol)
   Genes: (citF and citE and citD) and ybdU

12. Malate dehydrogenase, EC 1.1.1.37, 1.1.1.299
   L-Malate + Nicotinamide adenine dinucleotide <=> H+ + Nicotinamide adenine dinucleotide - reduced + Oxaloacetate  (cytosol)
   Genes: mdh

13. Malate oxidase, EC 1.1.5.4
   L-Malate + O2 <=> Hydrogen peroxide + Oxaloacetate  (cytosol)

14. Malate dehydrogenase (ubiquinone 8 as acceptor)
   L-Malate + Ubiquinone-8 => Oxaloacetate + Ubiquinol-8  (cytosol)
   Genes: yojH